Transcription factor: PIR (pirin)
Species: Homo sapiens
Database: CollecTRI
Content: signed transcription factor to target gene interactions collected from curated and text-mined resources

Targets with no sign in the literature, counted as activated by default (1):
- NFKB1 (nuclear factor kappa B subunit 1): TRRUST; PMID 14573596
